Glial Cell-Mediated Neuroinflammation in Alzheimer’s Disease
Glial Cell-Mediated Neuroinflammation in Alzheimer’s Disease. Nour F. Al-Ghraiybah, et al. Int J Mol Sci. 2022 Sep;23(18):10572. PMC9502483, F2

A representative scheme demonstrates astrocytes’ interaction with the BBB and the neuroinflammation effect mediated by astrocyte activation on the BBB function. In AD, reduced expression of astrocytic SCARB1 and LRP1 would decrease the clearance of Aβ. Reactive astrocytes produce a wide range of cytokines and other inflammatory markers such as ROS, RAGE, COX, and MMP9 due to NLRP3 inflammasomes and NF-κB pathways activation. In addition, TLR4 and TLR6 activation through binding to CD36 would increase proinflammatory cytokines secretion leading to neuroinflammation and BBB dysfunction. In AD, the expression of endothelium RAGE and LRP1 are upregulated and downregulated, respectively, which lead to reduced LRP1-mediated clearance of Aβ, and increased RAGE-mediated Aβ influx into the brain, which would further increase the vicious cycle of brain Aβ accumulation, astrocytes activation, and BBB dysfunction. Astrocytes, and microglia, could also be activated via TLRs. TLRs are pattern recognition receptors (PRR) that recognize and bind substrates and activate the immune response []. TLR could be expressed on the cell surface as TLR1, 2, 4, 5, 6, and 10 or intracellular as TLR 3, 7, 8, and 9, and their expression varies among immune cells []. In the immune cells of human AD brains, TLR mRNA is overexpressed except for TLR2, which is not changed []. Aβ is a substrate for TLR; upon binding, it stimulates its overexpression []. Recent research showed that while Aβ42 did not affect the expression of TLR3, it increased its reactivity in cultured microglial cells []. TLR4 antagonists could reduce neuroinflammation in AD, yet they might interfere with Aβ clearance by lowering the microglial phagocytotic ability of Aβ. In contrast, TLR4 agonists might have a beneficial role in Aβ clearance but not in reducing neuroinflammation []. Other researchers reported that the deletion of TLR2 in APPswe/PSEN1dE9 transgenic mice caused cognitive impairment, and increased anxiety, white matter damage, and brain atrophy in an Aβ-independent pathway [], which collectively highlights the controversy regarding the role of TLR in AD [].

Text mining of the figure suggests these Homo sapiens genes: NLRP3, SCARB1, TLR4, CD36, MMP9, LRP1
Text mining of the figure suggests these Mus musculus genes: Nlrp3, Scarb1, Tlr4, Cd36, Mmp9, Lrp1
